TNFRSF10B: pathway-derived functional interactions
Reactome functional interaction network. Organism: Homo sapiens.

- TNFRSF10B acts on [activation, same complex, shared input] CASP10.
- TNFRSF10B acts on [activation] BIRC2, BIRC3, CHUK, IKBKB, IKBKG, MAP3K1, OGT, RIPK3, SMPD1, STUB1.
- TNFRSF10B acts on and is acted on by [activation, catalysis, same complex, same reaction, shared input] CASP8.
- TNFRSF10B acts on and is inhibited (-) by [activation, inhibition, same complex, same reaction, shared input] CFLAR.
- TNFRSF10B acts on and is inhibited (-) by [activation, inhibition, same complex, shared input] TNFRSF10D.
- TNFRSF10B is acted on by [catalysis, expression control] TP53.
- TNFRSF10B is acted on by [catalysis] TP63, TP73.
- TNFRSF10B is acted on by [expression control] JUN, RELA, SP1.
- TNFRSF10B is functionally linked, without direction, to [same complex, same reaction, shared input] FADD, RIPK1, TNFSF10, TRADD, TRAF2.
- TNFRSF10B is functionally linked, without direction, to [same reaction] FAS, FASLG, TNFRSF10A.